4-hydroxybenzaldehyde dehydrogenase (NADP(+))
Rhea reaction RHEA:47936

Enzyme classification: EC 1.2.1.96, 4-hydroxybenzaldehyde dehydrogenase (NADP(+))
Equation: 4-hydroxybenzaldehyde + NADP(+) + H2O = 4-hydroxybenzoate + NADPH + 2 H(+)
Left side:
- 4-hydroxybenzaldehyde: CHEBI:17597; formula C7H6O2, charge 0; SMILES O=Cc1ccc(O)cc1
- NADP(+) [NADP(3−)]: CHEBI:58349; formula C21H25N7O17P3, charge -3; SMILES NC(=O)c1ccc[n+]([C@@H]2O[C@H](COP(=O)([O-])OP(=O)([O-])OC[C@H]3O[C@@H](n4cnc5c(N)ncnc54)[C@H](OP(=O)([O-])[O-])[C@@H]3O)[C@@H](O)[C@H]2O)c1
- H2O [water]: CHEBI:15377; formula H2O, charge 0; SMILES O
Right side:
- 4-hydroxybenzoate: CHEBI:17879; formula C7H5O3, charge -1; SMILES O=C([O-])c1ccc(O)cc1
- NADPH [NADPH(4−)]: CHEBI:57783; formula C21H26N7O17P3, charge -4; SMILES NC(=O)C1=CN([C@@H]2O[C@H](COP(=O)([O-])OP(=O)([O-])OC[C@H]3O[C@@H](n4cnc5c(N)ncnc54)[C@H](OP(=O)([O-])[O-])[C@@H]3O)[C@@H](O)[C@H]2O)C=CC1
- 2 x H(+) [hydron]: CHEBI:15378; formula H, charge 1; SMILES [H+]
Reaction SMILES (left to right): [H]C(=O)C1=CC=C(O)C=C1.NC(=O)C1=CC=C[N+]([C@@H]2O[C@H](COP(=O)([O-])OP(=O)([O-])OC[C@H]3O[C@@H](N4C=NC5=C4N=CN=C5N)[C@H](OP(=O)([O-])[O-])[C@@H]3O)[C@@H](O)[C@H]2O)=C1.[H]O[H]>>O=C([O-])C1=CC=C(O)C=C1.NC(=O)C1=CN([C@@H]2O[C@H](COP(=O)([O-])OP(=O)([O-])OC[C@H]3O[C@@H](N4C=NC5=C4N=CN=C5N)[C@H](OP(=O)([O-])[O-])[C@@H]3O)[C@@H](O)[C@H]2O)C=CC1.[H+].[H+]
Status: approved, chemically balanced.
Gene Ontology function: GO:0047427 cyanoalanine nitrilase activity
Cross-references: MetaCyc HYDROXYBENZALDEHYDE-OXIDATION-NADP-RXN; KEGG R01294
Specific form of: 3-cyano-L-alanine + 2 H2O = L-aspartate + NH4(+) (RHEA:11188)

Enzymes curated in Swiss-Prot (2 proteins, 2 organisms):
- Corynebacterium glutamicum (strain ATCC 13032 / DSM 20300 / JCM 1318 / BCRC 11384 / CCUG 27702 / LMG 3730 / NBRC 12168 / NCIMB 10025 / NRRL B-2784 / 534): vdh, Vanillin dehydrogenase (Q8NMB0; physiological direction left-to-right; experimental; PMID:25622822)
- Pseudomonas putida (Arthrobacter siderocapsulatus): pchA, 4-hydroxybenzaldehyde dehydrogenase (NADP(+)) (Q59702; experimental; PMID:23736872)

Literature: PMID:2019564, PMID:23736872, PMID:25622822
